UPB1 (Homo sapiens): relations recorded in HumanCyc
These relations were computed from reaction records, so a cited paper may support only one of the underlying steps.

UPB1 catalyses a step that precedes the step catalysed by ABAT [PMID 11238307, 11508704]; AGXT2 [PMID 11508704]; CARNS1 [PMID 11508704, 15385443, 20097752]; CPS1 [PMID 6249820, 7248316, 11508704]; GLUL [PMID 8551033, 9359847, 10989446, 11508704, 15385443, 16267323 and 1 more]; GMPR [PMID 11508704]; GMPR2 [PMID 11508704]; GNPDA1 [PMID 11508704]; GNPDA2 [PMID 11508704].